Biotin biosynthesis in Salmonella arizonae (strain ATCC BAA-731 / CDC346-86 / RSK2980)

Class: Cofactor biosynthesis

Member: 8-amino-7-oxononanoate synthase, gene bioF (SARI_02131), UniProt A9MJE5, EC 2.3.1.47
  6-carboxyhexanoyl-[ACP] + L-alanine + H(+) = (8S)-8-amino-7-oxononanoate + holo-[ACP] + CO2 [RHEA:42288]
  Cofactors: pyridoxal 5'-phosphate
  Evidence for the pathway: by sequence model
Member: Pimeloyl-[acyl-carrier protein] methyl ester esterase, gene bioH (SARI_04104), UniProt A9MMB5, EC 3.1.1.85
  6-carboxyhexanoyl-[ACP] methyl ester + H2O = 6-carboxyhexanoyl-[ACP] + methanol + H(+) [RHEA:42700]
  Location: Cytoplasm
  Function: The physiological role of BioH is to remove the methyl group introduced by BioC when the pimeloyl moiety is complete. It allows to synthesize pimeloyl-ACP via the fatty acid synthetic pathway through the hydrolysis of the ester bonds of pimeloyl-ACP esters.
  Evidence for the pathway: by sequence model

Sub-pathway: biotin from 7,8-diaminononanoate
Step 2 of 2: Biotin synthase, gene bioB (SARI_02132), UniProt A9MJE6, EC 2.8.1.6
  (4R,5S)-dethiobiotin + (sulfur carrier)-SH + 2 reduced [2Fe-2S]-[ferredoxin] + 2 S-adenosyl-L-methionine = (sulfur carrier)-H + biotin + 2 5'-deoxyadenosine + 2 L-methionine + 2 oxidized [2Fe-2S]-[ferredoxin] [RHEA:22060]
  Cofactors: [4Fe-4S] cluster, [2Fe-2S] cluster
  Function: Catalyzes the conversion of dethiobiotin (DTB) to biotin by the insertion of a sulfur atom into dethiobiotin via a radical-based mechanism.
  Evidence for the pathway: by sequence model
